# microRNA 16
KEGG ortholog K16988
Symbol: MIR16

## Pathways
* MicroRNAs in cancer (map05206)

## Functional classification
* KEGG Orthology (KO) > Brite Hierarchies > Protein families: signaling and cellular processes > Exosome
* KEGG Orthology (KO) > Brite Hierarchies > RNA family > Non-coding RNAs
* Exosome > Exosomal RNA > Exosomal RNA of breast milk
* Exosome > Exosomal RNA > Exosomal RNA of hepatic cancer cells
* Exosome > Exosomal RNA > Exosomal RNA of lung cancer cells
* Exosome > Exosomal RNA > Exosomal RNA of other cancer cells
* Non-coding RNAs > Other eukaryotic RNA > Micro RNA

## Genes in model organisms
* Homo sapiens (human): MIR16-1, MIR16-2
* Mus musculus (house mouse): Mir16-1, Mir16-2
* Rattus norvegicus (rat): Mir16-2
* Danio rerio (zebrafish): mir16a, mir16b, mir16c

## References
* Finnerty JR et al. The miR-15/107 group of microRNA genes: evolutionary biology, cellular functions, and roles in human diseases. J Mol Biol 402:491-509 (2010) PMID:20678503
